enabled by mir128-1 Drer
Organism: Danio rerio
Type: Gene Ontology causal activity model

Activities:
1. activity of mir128-1 [mutant phenotype: PMID 32050579]
   is causally upstream of or within heart looping [mutant phenotype: PMID 32050579]

Gene products: mir128-1